Pathway: NAD(+) biosynthesis
Organism: Vanderwaltozyma polyspora (strain ATCC 22028 / DSM 70294 / BCRC 21397 / CBS 2163 / NBRC 10782 / NRRL Y-8283 / UCD 57-17) (Kluyveromyces polysporus)

Class: Cofactor biosynthesis

Sub-pathway: quinolinate from L-kynurenine
Step 2 of 3: Kynureninase, gene BNA5, UniProt A7TR79, EC 3.7.1.3
  L-kynurenine + H2O = anthranilate + L-alanine + H(+) [RHEA:16813]
  3-hydroxy-L-kynurenine + H2O = 3-hydroxyanthranilate + L-alanine + H(+) [RHEA:25143]
  Cofactors: pyridoxal 5'-phosphate
  Location: Cytoplasm
  Function: Catalyzes the cleavage of L-kynurenine (L-Kyn) and L-3-hydroxykynurenine (L-3OHKyn) into anthranilic acid (AA) and 3-hydroxyanthranilic acid (3-OHAA), respectively.
  Evidence for the pathway: by sequence model
